EC 3.1.6.22: branched primary-alkylsulfatase

Other names: type III branched primary-alkylsulfatase
Class: Hydrolases (EC 3.-.-.-) > Acting on ester bonds (EC 3.1.-.-) > Sulfuric ester hydrolases (EC 3.1.6.-)
Reaction catalysed:
- 2-butyloctyl sulfate + H2O = 2-butyloctan-1-ol + sulfate + H(+)
Rhea reactions: 2-butyloctyl sulfate + H2O = 2-butyloctan-1-ol + sulfate + H(+) (RHEA:68464)
Comments:
- Sulfatase enzymes are classified as type I, in which the key catalytic residue is 3-oxo-L-alanine, type II, which are non-heme iron-dependent dioxygenases, or type III, whose catalytic domain adopts a metallo-beta-lactamase fold and binds two zinc ions as cofactors.
- This enzyme belongs to the type III family.
- The enzyme, characterized from a Pseudomonas strain, is specific for branched primary-alkyl sulfate esters and does not act on linear substrates such as dodecyl sulfate. cf. EC 1.14.11.77, EC 3.1.6.1, EC 3.1.6.19, and EC 3.1.6.21.
